Pathway figure: Bile Acid Metabolism to Improve Plasma Lipid and Lipoprotein Profiles
Paper: Modulation of Bile Acid Metabolism to Improve Plasma Lipid and Lipoprotein Profiles. Boyan Zhang, et al. J Clin Med. 2022 Jan;11(1):4. PMC8745251, F2
Text mining of the figure suggests these Homo sapiens genes: FGFR4, FGF19, ABCG5, CYP7A1

Caption: Main transporters of bile acids in the enterohepatic circulation. Once bile acids are synthesized in the liver, they are excreted to the bile canaliculus through the canalicular bile salt export pump, BSEP, and stored in the gall bladder. Phospholipids and cholesterol are transported into the bile by multidrug resistance protein 3 (MDR3) and ATP binding cassette subfamily G member 5/8 (ABCG5/G8), respectively. Bile acids are released into the intestinal lumen upon consumption of a meal to facilitate the digestion and absorption of lipids. In the terminal ileum, approximately 95% of bile acids are reabsorbed, mainly by the apical sodium-dependent bile salt transporter, ASBT. Bile acids are subsequently secreted into the portal circulation by organic solute transporter-α/β, OST-α/β and recycled to the liver, where they are mainly taken up by sodium taurocholate cotransporting polypeptide, NTCP. Bile acids cycle between the liver and intestine ~10 times/day. Each cycle, ~5% of bile acids escapes from reabsorption and is lost in the faeces. Bile acid pool size is maintained by signaling via the farnesoid X receptor (FXR), which induces transcription of its target gene small heterodimer partner (SHP). SHP, in turn, inhibits liver receptor homolog 1 (LRH-1) and hepatocyte nuclear factor 4 alpha (HNF4α) to reduce the expression of cytochrome P450 family 7 subfamily A member 1 (CYP7A1), encoding the first and rate-controlling enzyme in the major bile acid synthesis pathway. In addition, activation of FXR in the intestine induces expression of fibroblast growth factor 19 (FGF19), which is secreted into the bloodstream and activates the fibroblast growth factor receptor 4 (FGFR4) and its co-receptor β-klotho on hepatocytes, leading to inhibition of CYP7A1 expression via incompletely elucidated mechanisms.
